Organism: Bacillus halodurans C-125
Source: RegPrecise 3
Regulator type: Transcription factor
Regulation mode: repressor (activator)
Size: 3 genes in 1 operons
Method: comparative genomics reconstruction; positions are relative to the first gene's start codon

Regulated operons:
- BH3384-cysC-sat. Site: ATTTTTAATCTTAAT at -214 (score 4.8). Genes: BH3384: Sodium/sulfate symporter; cysC (BH3385): Adenylylsulfate kinase (EC 2.7.1.25); sat (BH3386): Sulfate adenylyltransferase, dissimilatory-type (EC 2.7.7.4).

Regulon: CysL regulon
Biological process: Sulfite reduction
Effector: Sulfate; Sulfite; Thiosulfate
Regulator family: LysR
Regulog: CysL - Bacillales
